A compound

Properties
- Formula: C20H41N5O9
- Exact mass: 495.2904
- Mol weight: 495.57

Reactions
- 6'-Oxo-G418 + L-Glutamate <=> this compound + 2-Oxoglutarate (R11298, EC 2.6.1.-)
- Antibiotic JI-20B <=> this compound (R11301)
- this compound <=> Gentamicin C2a (R11303)

Pathways
- Neomycin, kanamycin and gentamicin biosynthesis (map00524)
- Biosynthesis of secondary metabolites (map01110)

Name of this compound: Antibiotic JI-20Ba
KEGG compound C21269
Also called: JI-20Ba

Cross-references
- PubChem: 315661368
